FUM transport in Acinetobacter baumannii AYE
Subsystem of iCN718, a genome-scale metabolic model of Acinetobacter baumannii AYE. It holds 3 reactions and 3 genes.

- Fumarate [extracellular space] + Succinate [cytosol] → Fumarate [cytosol] + Succinate [extracellular space]. Succinate:fumarate antiporter, no gene assigned. Rhea 29326, 29324; MetaNetX MNXR104633.
- Fumarate [extracellular space] + H+ [extracellular space] → Fumarate [cytosol] + H+ [cytosol]. Fumarate reversible transport via symport, encoded by ABAYE_RS14255. MetaNetX MNXR99713.
- Fumarate [extracellular space] + 2 H+ [extracellular space] → Fumarate [cytosol] + 2 H+ [cytosol]. Fumarate transport via proton symport (2 H), encoded by ABAYE_RS07220 or ABAYE_RS06450. Rhea 29332, 29334; MetaNetX MNXR99711.